Compound: Ciprofloxacin
KEGG compound C05349

[Properties]
- Formula: C17H18FN3O3
- Exact mass: 331.1332
- Mol weight: 331.34

[Pathways]
- ABC transporters (map02010)

[Comment]
- Same as: D00186

[Cross-references]
- CAS: 85721-33-1
- PubChem: 7727
- PDB-CCD: CPF[PDBj]
- NIKKAJI: J21.732H
